Kim2021 - Development of a Genome-Scale Metabolic Model and Phenome Analysis of the Probiotic Escherichia coli Strain Nissle 1917 (BioModels BIOMD0000001062): C5-Branched dibasic acid metabolism
Organism: Escherichia coli
1 reaction and 4 genes.
The model assigns no subsystems; reactions are grouped by the KEGG pathway of their KEGG reaction, so a group may be only a fragment of its pathway.

- H+ + 2 Pyruvate -> (S)-2-Acetolactate + CO2 in the cytosol. Acetolactate synthase (EC 2.2.1.6), encoded by (ilvI and ilvH) or (ilvN and ilvB).